Organism: Homo sapiens
Source: PhosphoSitePlus regulatory sites

Modified sites with a known effect (1):
- Y174 phosphorylation: LFKEENPyARFENN_ | function: molecular association, regulation; intracellular localization | protein binding: SLC5A5 (induced) | PMID 23678037

Protein: PTTG1IP (PTTG1 interacting protein)
Protein type: Membrane protein, integral
UniProt: P53801
